Model summarizing the pathway described in this study along with known effects of CCL20 and CXCL8 signaling in the context of cancer
PERK signaling through C/EBPδ contributes to ER stress-induced expression of immunomodulatory and tumor promoting chemokines by cancer cells. Namratha Sheshadri, et al. Cell Death Dis. 2021 Nov;12(11):1038. PMC8560861, F8

Some of the relationships in this linear pathway may be the result of indirect mechanisms (indicated by dotted line) and/or also include the contribution of additional co-factors (not shown).

Candidate Homo sapiens genes, from OCR of the figure and alias matching: CCL20, STAT3, CXCL8, CXCR1
Candidate Mus musculus genes, from OCR of the figure and alias matching: Ccl20, Stat3, Cxcr1
